EC 6.3.2.1: pantoate-beta-alanine ligase (AMP-forming) (BRENDA) (part 2 of 4)
Reaction: ATP + (R)-pantoate + beta-Alanine = AMP + diphosphate + (R)-pantothenate

Inhibitors (-) (continued):
- 5-tert-butyl-4,5,6,7-tetrahydro-1,2-benzisoxazole-3-carboxylic acid (0.1 mM, 12% inhibition); Mycobacterium tuberculosis [Velaparthi 2008]
- 5-tert-butyl-N-(1-[4-[(2-phenylethyl)carbamoyl]benzyl]-1H-pyrazol-4-yl)-4,5,6,7-tetrahydro-1,2-benzisoxazole-3-carboxamide (0.1 mM, 78% inhibition); Mycobacterium tuberculosis [Velaparthi 2008]
- 5-tert-butyl-N-1H-pyrazol-4-yl-4,5,6,7-tetrahydro-1,2-benzisoxazole-3-carboxamide (0.1 mM, 43% inhibition); Mycobacterium tuberculosis [Velaparthi 2008]
- 5-tert-butyl-N-[1-(2,4,6-trichlorophenyl)-1H-pyrazol-4-yl]-4,5,6,7-tetrahydro-1,2-benzisoxazole-3-carboxamide (0.1 mM, 17% inhibition); Mycobacterium tuberculosis [Velaparthi 2008]
- 5-tert-butyl-N-[1-(2,4-difluorobenzyl)-1H-pyrazol-4-yl]-4,5,6,7-tetrahydro-1,2-benzisoxazole-3-carboxamide (0.1 mM, 100% inhibition); Mycobacterium tuberculosis [Velaparthi 2008]
- 5-tert-butyl-N-[1-(2-iodobenzyl)-1H-pyrazol-4-yl]-4,5,6,7-tetrahydro-1,2-benzisoxazole-3-carboxamide (0.1 mM, 84% inhibition); Mycobacterium tuberculosis [Velaparthi 2008]
- 5-tert-butyl-N-[1-(2-methylbenzyl)-1H-pyrazol-4-yl]-4,5,6,7-tetrahydro-1,2-benzisoxazole-3-carboxamide (0.1 mM, 89% inhibition); Mycobacterium tuberculosis [Velaparthi 2008]
- 5-tert-butyl-N-[1-(4-chlorobenzyl)-1H-pyrazol-4-yl]-4,5,6,7-tetrahydro-1,2-benzisoxazole-3-carboxamide (0.1 mM, 98% inhibition); Mycobacterium tuberculosis [Velaparthi 2008]
- 5-tert-butyl-N-[1-(4-fluorobenzyl)-1H-pyrazol-4-yl]-4,5,6,7-tetrahydro-1,2-benzisoxazole-3-carboxamide (0.1 mM, 98% inhibition); Mycobacterium tuberculosis [Velaparthi 2008]
- 5-tert-butyl-N-[1-(naphthalen-1-ylmethyl)-1H-pyrazol-4-yl]-4,5,6,7-tetrahydro-1,2-benzoxazole-3-carboxamide; Mycobacterium tuberculosis [Samala 2013]
- 5-tert-butyl-N-[1-(naphthalen-2-ylmethyl)-1H-pyrazol-4-yl]-4,5,6,7-tetrahydro-1,2-benzisoxazole-3-carboxamide (0.1 mM, 97% inhibition); Mycobacterium tuberculosis [Velaparthi 2008]
- 5-tert-butyl-N-[1-[(naphthalen-2-yl)methyl]-1H-pyrazol-4-yl]-4,5,6,7-tetrahydro-1,2-benzoxazole-3-carboxamide; Mycobacterium tuberculosis [Suresh 2020]
- 5-tert-butyl-N-[4-carbamoyl-3-(4-methoxybenzyl)isoxazol-5-yl]-4,5,6,7-tetrahydro-1,2-benzisoxazole-3-carboxamide (0.1 mM, 79% inhibition); Mycobacterium tuberculosis [Velaparthi 2008]
- 5-tert-butyl-N-pyrazol-4-yl-4,5,6,7-tetrahydrobenzo[d]isoxazole-3-carboxamide derivatives (silico molecular design, synthesis, and inhibitory activity, overview); Mycobacterium tuberculosis [Velaparthi 2008]
- 6-(4-acetylphenylsulfonyl)-2-(5-nitrofuran-2-carboxamido)-4,5,6,7-tetrahydrothieno[2,3-c]pyridine-3-carboxamide; Mycobacterium tuberculosis [Samala 2014a]
- 6-(4-acetylphenylsulfonyl)-2-(5-nitrothiophene-2-carboxamido)-4,5,6,7-tetrahydrothieno[2,3-c]pyridine-3-carboxamide; Mycobacterium tuberculosis [Samala 2014a]
- 6-(4-bromophenylsulfonyl)-2-(5-nitrofuran-2-carboxamido)-4,5,6,7-tetrahydrothieno[2,3-c]pyridine-3-carboxamide; Mycobacterium tuberculosis [Samala 2014a]
- 6-(4-bromophenylsulfonyl)-2-(5-nitrothiophene-2-carboxamido)-4,5,6,7-tetrahydrothieno[2,3-c]pyridine-3-carboxamide; Mycobacterium tuberculosis [Samala 2014a]
- 6-(4-chlorophenylcarbamothioyl)-2-(5-nitrofuran-2-carboxamido)-4,5,6,7-tetrahydrothieno[2,3-c]pyridine-3-carboxamide; Mycobacterium tuberculosis [Samala 2014a]
- 6-(4-chlorophenylcarbamothioyl)-2-(5-nitrothiophene-2-carboxamido)-4,5,6,7-tetrahydrothieno[2,3-c]pyridine-3-carboxamide; Mycobacterium tuberculosis [Samala 2014a]
- 6-(4-chlorophenylcarbamoyl)-2-(5-nitrofuran-2-carboxamido)-4,5,6,7-tetrahydrothieno[2,3-c]pyridine-3-carboxamide; Mycobacterium tuberculosis [Samala 2014a]
- 6-(4-chlorophenylcarbamoyl)-2-(5-nitrothiophene-2-carboxamido)-4,5,6,7-tetrahydrothieno[2,3-c]pyridine-3-carboxamide; Mycobacterium tuberculosis [Samala 2014a]
- 6-(4-fluorophenylcarbamothioyl)-2-(5-nitrofuran-2-carboxamido)-4,5,6,7-tetrahydrothieno[2,3-c]pyridine-3-carboxamide; Mycobacterium tuberculosis [Samala 2014a]
- 6-(4-fluorophenylcarbamothioyl)-2-(5-nitrothiophene-2-carboxamido)-4,5,6,7-tetrahydrothieno[2,3-c]pyridine-3-carboxamide; Mycobacterium tuberculosis [Samala 2014a]
- 6-(4-fluorophenylsulfonyl)-2-(5-nitrofuran-2-carboxamido)-4,5,6,7-tetrahydrothieno[2,3-c]pyridine-3-carboxamide; Mycobacterium tuberculosis [Samala 2014a]
- 6-(4-fluorophenylsulfonyl)-2-(5-nitrothiophene-2-carboxamido)-4,5,6,7-tetrahydrothieno[2,3-c]pyridine-3-carboxamide; Mycobacterium tuberculosis [Samala 2014a]
- 6-(4-methoxyphenylcarbamoyl)-2-(5-nitrofuran-2-carboxamido)-4,5,6,7-tetrahydrothieno[2,3-c]pyridine-3-carboxamide; Mycobacterium tuberculosis [Samala 2014a]
- 6-(4-methoxyphenylcarbamoyl)-2-(5-nitrothiophene-2-carboxamido)-4,5,6,7-tetrahydrothieno[2,3-c]pyridine-3-carboxamide; Mycobacterium tuberculosis [Samala 2014a]
- 6-(4-methoxyphenylsulfonyl)-2-(5-nitrofuran-2-arboxamido)-4,5,6,7-tetrahydrothieno[2,3-c]pyridine-3-carboxamide; Mycobacterium tuberculosis [Samala 2014a]
- 6-(4-methoxyphenylsulfonyl)-2-(5-nitrothiophene-2-carboxamido)-4,5,6,7-tetrahydrothieno[2,3-c]pyridine-3-carboxamide; Mycobacterium tuberculosis [Samala 2014a]
- 6-(4-nitrophenylcarbamothioyl)-2-(5-nitrothiophene-2-carboxamido)-4,5,6,7-tetrahydrothieno[2,3-c]pyridine-3-carboxamide; Mycobacterium tuberculosis [Samala 2014a]
- 6-(4-nitrophenylcarbamoyl)-2-(5-nitrofuran-2-carboxamido)-4,5,6,7-tetrahydrothieno[2,3-c]pyridine-3-carboxamide; Mycobacterium tuberculosis [Samala 2014a]
- 6-(4-nitrophenylcarbamoyl)-2-(5-nitrothiophene-2-carboxamido)-4,5,6,7-tetrahydrothieno[2,3-c]pyridine-3-carboxamide; Mycobacterium tuberculosis [Samala 2014a]
- 6-(4-nitrophenylsulfonyl)-2-(5-nitrothiophene-2-carboxamido)-4,5,6,7-tetrahydrothieno[2,3-c]pyridine-3-carboxamide; Mycobacterium tuberculosis [Samala 2014a]
- 6-(benzylcarbamothioyl)-2-(5-nitrofuran-2-carboxamido)-4,5,6,7-tetrahydrothieno[2,3-c]pyridine-3-carboxamide; Mycobacterium tuberculosis [Samala 2014a]
- 6-(benzylcarbamothioyl)-2-(5-nitrothiophene-2-carboxamido)-4,5,6,7-tetrahydrothieno[2,3-c]pyridine-3-carboxamide; Mycobacterium tuberculosis [Samala 2014a]
- 6-(benzylcarbamoyl)-2-(5-nitrofuran-2-carboxamido)-4,5,6,7-tetrahydrothieno[2,3-c]pyridine-3-carboxamide; Mycobacterium tuberculosis [Samala 2014a]
- 6-(benzylcarbamoyl)-2-(5-nitrothiophene-2-carboxamido)-4,5,6,7-tetrahydrothieno[2,3-c]pyridine-3-carboxamide; Mycobacterium tuberculosis [Samala 2014a]
- 6-acetyl-2-(thiophene-2-carboxamido)-4,5,6,7-tetrahydrothieno[2,3-c]pyridine-3-carboxamide (SID 92097880, MIC values is 0.0032 mM); Mycobacterium tuberculosis [Samala 2014b]
- 6-acetyl-2-[(thiophene-2-carbonyl)amino]-4,5,6,7-tetrahydrothieno[2,3-c]pyridine-3-carboxamide (minimum inhibitory concentration:0.0032 mg/ml); Mycobacterium tuberculosis [Suresh 2020]
- 6-aminohexanoate (slight); Escherichia coli [Miyatake 1978]
- 6-chloro-7-([1-[6-(4-[[(4,6-dimethyl-2-oxo-2H-1-benzopyran-7-yl)oxy]methyl]-1H-1,2,3-triazol-1-yl)hexyl]-1H-1,2,3-triazol-4-yl]methoxy)-4-methyl-2H-1-benzopyran-2-one (minimum inhibitory concentration: 0.00156 mg/ml); Mycobacterium tuberculosis [Suresh 2020]
- 6-chloro-7-([1-[8-(4-[[(4,6-dimethyl-2-oxo-2H-1-benzopyran-7-yl)oxy]methyl]-1H-1,2,3-triazol-1-yl)octyl]-1H-1,2,3-triazol-4-yl]methoxy)-4-methyl-2H-1-benzopyran-2-one (minimum inhibitory concentration: 0.00156 mg/ml); Mycobacterium tuberculosis [Suresh 2020]
- 6-methoxy-2-[[(5-methoxy-1-benzofuran-2-carbonyl)amino]methyl]-1H-indole-1-carboxylic acid; Mycobacterium tuberculosis [Suresh 2020]
- 6-methyl-N'-(3,4,5-trimethoxybenzylidene)imidazo[2,1-b]thiazole-5-carbohydrazide; Mycobacterium tuberculosis [Samala 2016]
- 6-methyl-N'-(4-(trifluoromethyl)benzylidene)imidazo[2,1-b]thiazole-5-carbohydrazide; Mycobacterium tuberculosis [Samala 2016]
- 6-methyl-N'-(4-methylbenzoyl)imidazo[2,1-b]thiazole-5-carbohydrazide; Mycobacterium tuberculosis [Samala 2016]
- 6-methyl-N'-(4-phenoxybenzoyl)imidazo[2,1-b]thiazole-5-carbohydrazide; Mycobacterium tuberculosis [Samala 2016]
- 6-methyl-N-phenylimidazo[2,1-b]thiazole-5-carboxamide; Mycobacterium tuberculosis [Samala 2016]
- 7-[(2S)-2-hydroxy-3-(4-methoxyphenoxy)propyl]-3-methyl-8-[[(2Z)-2-(2-oxo-1,2-dihydro-3H-indol-3-ylidene)hydrazinyl]methyl]-3,7-dihydro-1H-purine-2,6-dione; Mycobacterium tuberculosis [Devi 2015]
- 7-[(R)-[4-[(2H-1,3-benzodioxol-5-yl)methyl]piperazin-1-yl][4-(2-methoxyethyl)-4H-1,2,4-triazol-3-yl]methyl]-7,8-dihydro-2H-[1,3]dioxolo[4,5-g]quinolin-6(5H)-one; Mycobacterium tuberculosis [Devi 2015]
- 7-[[1-(4-chlorophenyl)-1H-1,2,3-triazol-4-yl]methoxy]-2-(1H-indol-3-yl)-6-methoxyquinazolin-4(3H)-one (minimum inhibitory concentration: 0.007 mg/ml); Mycobacterium tuberculosis [Suresh 2020]
- [2-[(1-benzofuran-2-sulfonyl)carbamoyl]-5-methoxy-1H-inden-1-yl]acetic acid; Mycobacterium tuberculosis [Suresh 2020]
- [2-[(1-benzofuran-2-sulfonyl)carbamoyl]-5-methoxy-1H-indol-1-yl]acetic acid; Mycobacterium tuberculosis [Hung 2016]
- [2-[(1-benzofuran-2-ylsulfonyl)carbamoyl]-5-methyl-1H-inden-1-yl]acetic acid; Mycobacterium tuberculosis [Samala 2013]
- [2-[(4-acetamidobenzene-1-sulfonyl)carbamoyl]-5-methoxy-1H-indol-1-yl]acetic acid; Mycobacterium tuberculosis [Hung 2016]
- [2-[(4-acetylpiperazine-1-sulfonyl)carbamoyl]-5-methoxy-1H-indol-1-yl]acetic acid; Mycobacterium tuberculosis [Hung 2016]
- [2-[(4-tert-butylbenzene-1-sulfonyl)carbamoyl]-5-methoxy-1H-indol-1-yl]acetic acid; Mycobacterium tuberculosis [Hung 2016]
- [2-[(5-acetamido-1,3,4-thiadiazole-2-sulfonyl)carbamoyl]-5-methoxy-1H-indol-1-yl]acetic acid; Mycobacterium tuberculosis [Hung 2016]
- [2-[(E)-2-(2H-1,3-benzodioxol-5-yl)ethenyl]-1H-benzimidazol-6-yl](phenyl)methanone; Mycobacterium tuberculosis [Suresh 2020]
- [4-[2-(3,4-dihydroxyphenyl)-4-phenyl-1H-imidazol-5-yl]phenyl](phenyl)methanone; Mycobacterium tuberculosis [Devi 2014]
- [5-[(3-carbamoyl-6-[4-[hydroxy(oxo)azaniumyl]benzene-1-sulfonyl]-4,5,6,7-tetrahydrothieno[2,3-c]pyridin-2-yl)carbamoyl]thiophen-2-yl](hydroxy)oxoammonium; Mycobacterium tuberculosis [Suresh 2020]
- [5-methoxy-2-[(4-methoxybenzene-1-sulfonyl)carbamoyl]-1H-indol-1-yl]acetic acid; Mycobacterium tuberculosis [Hung 2016]
- [5-methoxy-2-[(4-methylbenzene-1-sulfonyl)carbamoyl]-1H-indol-1-yl]acetic acid; Mycobacterium tuberculosis [Hung 2016]
- [5-methoxy-2-[(5-methylpyridine-2-sulfonyl)carbamoyl]-1H-indol-1-yl]acetic acid; Mycobacterium tuberculosis [Hung 2016]
- [5-methoxy-2-[(morpholine-4-sulfonyl)carbamoyl]-1H-indol-1-yl]acetic acid; Mycobacterium tuberculosis [Hung 2016]
- [5-methoxy-2-[(naphthalene-2-sulfonyl)carbamoyl]-1H-indol-1-yl]acetic acid; Mycobacterium tuberculosis [Hung 2016]
- actinomycin D; Mycobacterium tuberculosis [Yang 2011, Samala 2013, Suresh 2020]
- Ag+; Escherichia coli [Miyatake 1979, Miyatake 1978, Miyatake 1975]
- AMP; Escherichia coli [Miyatake 1975]
- anserine (slight); Escherichia coli [Miyatake 1978]
- Asp (uncompetitive); Escherichia coli [Miyatake 1975]
- aspartate (24% inhibition at 1 mM); Escherichia coli [Miyatake 1979]
- Ba2+; Escherichia coli [Miyatake 1979, Miyatake 1978]
- benzyl (1-[[1-hydrazinyl-3-(4-hydroxyphenyl)-1-oxopropan-2-yl]amino]-3-hydroxy-1-oxopropan-2-yl)carbamate; Mycobacterium tuberculosis [Devi 2015]
- Ca2+; Escherichia coli [Miyatake 1979, Miyatake 1978, Miyatake 1975]
- carnosine (slight); Escherichia coli [Miyatake 1978]
- Co2+; Escherichia coli [Miyatake 1979, Miyatake 1978]
- Cu2+; Escherichia coli [Miyatake 1979, Miyatake 1978, Miyatake 1975]
- cyclohexyl(3-phenyl-5-(thiophen-2-ylsulfonyl)-4,5,6,7-tetrahydro-1H-pyrazolo[4,3-c]pyridin-1-yl)methanone (52.0% inhibition at 0.1 mM); Mycobacterium tuberculosis [Samala 2013]
- cyclohexyl(3-phenyl-5-tosyl-4,5,6,7-tetrahydro-1Hpyrazolo[4,3-c]pyridin-1-yl)methanone (41.6% inhibition at 0.1 mM); Mycobacterium tuberculosis [Samala 2013]
- cyclohexyl(5-(4-fluorophenylsulfonyl)-3-phenyl-4,5,6,7-tetrahydro-1H-pyrazolo[4,3-c]pyridin-1-yl)methanone (46.8% inhibition at 0.1 mM); Mycobacterium tuberculosis [Samala 2013]
- cyclohexyl(5-(4-nitrophenylsulfonyl)-3-phenyl-4,5,6,7-tetrahydro-1H-pyrazolo[4,3-c]pyridin-1-yl)methanone (50.2% inhibition at 0.1 mM); Mycobacterium tuberculosis [Samala 2013]
- cysteine (weak); Escherichia coli [Miyatake 1975]
- diphosphate; Escherichia coli [Miyatake 1975]
- DTT (weak); Escherichia coli [Miyatake 1975]
- EDTA; Escherichia coli [Miyatake 1979, Miyatake 1978]
- EGTA; Escherichia coli [Miyatake 1979, Miyatake 1978]
- ethambutol; Mycobacterium tuberculosis [Samala 2014b, Samala 2016]
- ethyl 2-[[(2,4,6-trioxotetrahydropyrimidin-5(2H)-ylidene)methyl]amino]-1,3-benzothiazole-6-carboxylate; Mycobacterium tuberculosis [Devi 2014]
- Fe2+; Escherichia coli [Miyatake 1978, Miyatake 1975]
- Fe2+ (slight); Escherichia coli [Miyatake 1979]
- gluconate (32% inhibition at 1 mM); Escherichia coli [Miyatake 1979, Miyatake 1978]
- glycolate (30% inhibition at 1 mM); Escherichia coli [Miyatake 1979, Miyatake 1978]
- Hg2+; Escherichia coli [Miyatake 1979, Miyatake 1978, Miyatake 1975]
- hydroxy[4-[(1-[[1-(4-methoxyphenyl)-1H-1,2,3-triazol-4-yl]methyl]-3-phenyl-1,4,6,7-tetrahydro-5H-pyrazolo[4,3-c]pyridine-5-carbonyl)amino]phenyl]oxoammonium; Mycobacterium tuberculosis [Suresh 2020]
- iodoacetate; Escherichia coli [Miyatake 1978]
- iodoacetate (weak); Escherichia coli [Miyatake 1975]
- isoniazid; Mycobacterium tuberculosis [Samala 2014b, Samala 2016]
- L-Ala; Escherichia coli [Miyatake 1978, Miyatake 1975]
- L-cysteate; Escherichia coli [Miyatake 1978]
- L-Val; Escherichia coli [Miyatake 1978]
- L-Val (uncompetitive); Escherichia coli [Miyatake 1975]
- Lactate; Escherichia coli [Miyatake 1978]
- Li+; Escherichia coli [Miyatake 1975]
- mercaptoethanol (weak); Escherichia coli [Miyatake 1975]
- Mercaptoethanolamine (weak); Escherichia coli [Miyatake 1975]
- Mercaptopurine (weak); Escherichia coli [Miyatake 1975]
- methyl 4-(2-[[(naphthalen-1-yl)oxy]acetyl]hydrazinesulfonyl)benzoate; Mycobacterium tuberculosis [Devi 2015]
- methyl 4-[(4-[[(5-tert-butyl-4,5,6,7-tetrahydro-1,2-benzisoxazol-3-yl)carbonyl]amino]-1H-pyrazol-1-yl)methyl]benzoate (0.1 mM, 100% inhibition); Mycobacterium tuberculosis [Velaparthi 2008]
- methyl 5-amino-3-(benzyloxy)-1H-indole-2-carboxylate; Mycobacterium tuberculosis [Samala 2013]
- methyl 6-amino-4-(benzyloxy)-1H-indole-2-carboxylate; Mycobacterium tuberculosis [Suresh 2020]
- methyl 6-amino-4-(benzyloxy)-1H-indole-2-carboxylate (69% inhibition); Mycobacterium tuberculosis [Yang 2011]
- methylmalonate (38% inhibition at 1 mM); Escherichia coli [Miyatake 1979]
- Mg2+ (inhibition above 10 mM); Escherichia coli [Miyatake 1979]
- Mn2+ (inhibition above 5 mM); Escherichia coli [Miyatake 1979]
- moxifloxacin; Mycobacterium tuberculosis [Samala 2016]
- N'-(1-naphthoyl)-2-methylbenzo[d]imidazo[2,1-b]thiazole-3-carbohydrazide; Mycobacterium tuberculosis [Samala 2016]
- N'-(1-naphthoyl)-2-methylimidazo[1,2-a]pyridine-3-carbohydrazide; Mycobacterium tuberculosis [Samala 2014b]
- N'-(1-naphthoyl)-6-methylimidazo[2,1-b]thiazole-5-carbohydrazide; Mycobacterium tuberculosis [Samala 2016]
- N'-(2,4-dichlorobenzoyl)-2-methylimidazo[1,2-a]pyridine-3-carbohydrazide; Mycobacterium tuberculosis [Samala 2014b]
- N'-(2-methoxybenzoyl)-2-methylimidazo[1,2-a]pyridine-3-carbohydrazide; Mycobacterium tuberculosis [Samala 2014b]
- N'-(3,5-dinitrobenzoyl)-2-methylimidazo[1,2-a]pyridine-3-carbohydrazide; Mycobacterium tuberculosis [Samala 2014b]
- N'-(3-[(5Z)-4-oxo-2-sulfanylidene-5-[(3,4,5-trimethoxyphenyl)methylidene]-1,3-thiazolidin-3-yl]propanoyl)pyridine-4-carbohydrazide (minimum inhibitory concentration: 0.00035 mM); Mycobacterium tuberculosis [Suresh 2020]
- N'-(3-[(5Z)-5-[(2H-1,3-benzodioxol-5-yl)methylidene]-2,4-dioxo-1,3-thiazolidin-3-yl]propanoyl)pyridine-3-carbohydrazide; Mycobacterium tuberculosis [Suresh 2020]
- N'-(4-(benzyloxy)benzylidene)-2-methylimidazo[1,2-a]pyridine-3-carbohydrazide; Mycobacterium tuberculosis [Samala 2014b]
- N'-(4-(dimethylamino)benzylidene)-2-methylbenzo[d]imidazo[2,1-b]thiazole-3-carbohydrazide; Mycobacterium tuberculosis [Samala 2016]
- N'-(4-(dimethylamino)benzylidene)-6-methylimidazo[2,1-b]thiazole-5-carbohydrazide; Mycobacterium tuberculosis [Samala 2016]
- N'-(4-bromobenzylidene)-2-methylbenzo[d]imidazo[2,1-b]thiazole-3-carbohydrazide; Mycobacterium tuberculosis [Samala 2016]
- N'-(4-bromobenzylidene)-2-methylimidazo[1,2-a]pyridine-3-carbohydrazide; Mycobacterium tuberculosis [Samala 2014b]
- N'-(4-bromobenzylidene)-6-methylimidazo[2,1-b]thiazole-5-carbohydrazide; Mycobacterium tuberculosis [Samala 2016]
- N'-(4-fluorobenzylidene)-2-methylimidazo[1,2-a]pyridine-3-carbohydrazide; Mycobacterium tuberculosis [Samala 2014b]
- N'-(4-hydroxybenzylidene)-2-methylimidazo[1,2-a]pyridine-3-carbohydrazide; Mycobacterium tuberculosis [Samala 2014b]
- N'-(4-methoxybenzylidene)-2-methylimidazo[1,2-a]pyridine-3-carbohydrazide; Mycobacterium tuberculosis [Samala 2014b]
- N'-([[5-(4-hydroxyphenyl)-4-methyl-4H-1,2,4-triazol-3-yl]sulfanyl]acetyl)pyridine-4-carbohydrazide; Mycobacterium tuberculosis [Devi 2014]
- N'-(cyclohexanecarbonyl)-2-methylbenzo[d]imidazo[2,1-b]thiazole-3-carbohydrazide; Mycobacterium tuberculosis [Samala 2016]
- N'-(cyclohexanecarbonyl)-2-methylimidazo[1,2-a]pyridine-3-carbohydrazide; Mycobacterium tuberculosis [Samala 2014b]
- N'-(cyclohexanecarbonyl)-6-methylimidazo[2,1-b]thiazole-5-carbohydrazide; Mycobacterium tuberculosis [Samala 2016]
- N'-(furan-2-carbonyl)-2-methylimidazo[1,2-a]pyridine-3-carbohydrazide; Mycobacterium tuberculosis [Samala 2014b]
- N'-[(E)-[3-(4-bromophenyl)-1-phenyl-1H-pyrazol-4-yl]methylidene]pyrazine-2-carbohydrazide (minimum inhibitory concentration: 0.00078 mg/ml); Mycobacterium tuberculosis [Suresh 2020]
- N'-[(E)-[3-(4-chlorophenyl)-1-(4-nitrophenyl)-1H-pyrazol-4-yl]methylidene]pyrazine-2-carbohydrazide (minimum inhibitory concentration: 0.00156 mg/ml); Mycobacterium tuberculosis [Suresh 2020]
- N'-[(E)-[3-(4-methylphenyl)-1-phenyl-1H-pyrazol-4-yl]methylidene]pyrazine-2-carbohydrazide (minimum inhibitory concentration: 0.00156 mg/ml); Mycobacterium tuberculosis [Suresh 2020]
- N'-[hydroxy(naphthalen-1-yl)methyl]-2-methylimidazo[1,2-a]pyridine-3-carbohydrazide; Mycobacterium tuberculosis [Suresh 2020]
- N'-benzoyl-2-methylbenzo[d]imidazo[2,1-b]thiazole-3-carbohydrazide; Mycobacterium tuberculosis [Samala 2016]
- N'-benzoyl-2-methylimidazo[1,2-a]pyridine-3-carbohydrazide; Mycobacterium tuberculosis [Samala 2014b]
- N'-benzoyl-6-methylimidazo[2,1-b]thiazole-5-carbohydrazide; Mycobacterium tuberculosis [Samala 2016]
- N'-benzylidene-2-methylbenzo[d]imidazo[2,1-b]thiazole-3-carbohydrazide; Mycobacterium tuberculosis [Samala 2016]
- N'-benzylidene-2-methylimidazo[1,2-a]pyridine-3-carbohydrazide; Mycobacterium tuberculosis [Samala 2014b]
- N'-benzylidene-6-methylimidazo[2,1-b]thiazole-5-carbohydrazide; Mycobacterium tuberculosis [Samala 2016]
- N-(1-benzyl-1H-pyrazol-4-yl)-5-tert-butyl-4,5,6,7-tetrahydro-1,2-benzisoxazole-3-carboxamide (0.1 mM, 100% inhibition); Mycobacterium tuberculosis [Velaparthi 2008]
- N-(2,5-dibromophenyl)-2-hydroxybenzamide; Mycobacterium tuberculosis [Velaparthi 2008]
- N-(3-benzamidobenzoyl)tryptophan; Mycobacterium tuberculosis [Devi 2015]
- N-(4-acetylphenyl)-1-(cyclohexanecarbonyl)-3-phenyl-6,7-dihydro-1H-pyrazolo[4,3-c]pyridine-5(4H)-carboxamide (51.4% inhibition at 0.1 mM); Mycobacterium tuberculosis [Samala 2013]
- N-(4-acetylphenyl)-1-benzoyl-3-phenyl-6,7-dihydro-1Hpyrazolo[4,3-c] pyridine-5(4H)-carboxamide (43.7% inhibition at 0.1 mM); Mycobacterium tuberculosis [Samala 2013]
- N-(4-bromophenyl)-1-(cyclohexanecarbonyl)-3-phenyl-6,7-dihydro-1H-pyrazolo[4,3-c]pyridine-5(4H)-carboxamide (50.5% inhibition at 0.1 mM); Mycobacterium tuberculosis [Samala 2013]
- N-(4-bromophenyl)-2-methylbenzo[d]imidazo[2,1-b]thiazole-3-carboxamide; Mycobacterium tuberculosis [Samala 2016]
- N-(4-bromophenyl)-2-methylimidazo[1,2-a]pyridine-3-carboxamide; Mycobacterium tuberculosis [Samala 2014b]
- N-(4-bromophenyl)-6-methylimidazo[2,1-b]thiazole-5-carboxamide; Mycobacterium tuberculosis [Samala 2016]
- N-(4-chlorophenyl)-1-(cyclohexanecarbonyl)-3-phenyl-6,7-dihydro-1H-pyrazolo[4,3-c]pyridine-5(4H)-carbothioamide (56.3% inhibition at 0.1 mM); Mycobacterium tuberculosis [Samala 2013]
- N-(4-chlorophenyl)-1-(cyclohexanecarbonyl)-3-phenyl-6,7-dihydro-1H-pyrazolo[4,3-c]pyridine-5(4H)-carboxamide (54.7% inhibition at 0.1 mM); Mycobacterium tuberculosis [Samala 2013]
- N-(4-chlorophenyl)-2-methylimidazo[1,2-a]pyridine-3-carboxamide; Mycobacterium tuberculosis [Samala 2014b]
- N-(4-ethoxyphenyl)-2-methylbenzo[d]imidazo[2,1-b]thiazole-3-carboxamide; Mycobacterium tuberculosis [Samala 2016]
- N-(4-ethoxyphenyl)-2-methylimidazo[1,2-a]pyridine-3-carboxamide; Mycobacterium tuberculosis [Samala 2014b]
- N-(4-methoxyphenyl)-6-methylimidazo[2,1-b]thiazole-5-carboxamide; Mycobacterium tuberculosis [Samala 2016]
- N-(furan-2-ylmethyl)-2-methylimidazo[1,2-a]pyridine-3-carboxamide; Mycobacterium tuberculosis [Samala 2014b]
- N-[1-(2,4-dichlorobenzyl)-1H-pyrazol-4-yl]-4,5,6,7-tetrahydro-1,2-benzisoxazole-3-carboxamide (0.1 mM, 18% inhibition); Mycobacterium tuberculosis [Velaparthi 2008]
- N-[1-(2-bromobenzyl)-1H-pyrazol-4-yl]-5-tert-butyl-4,5,6,7-tetrahydro-1,2-benzisoxazole-3-carboxamide (0.1 mM, 94% inhibition); Mycobacterium tuberculosis [Velaparthi 2008]
- N-[1-[4-(benzylcarbamoyl)benzyl]-1H-pyrazol-4-yl]-5-tert-butyl-4,5,6,7-tetrahydro-1,2-benzisoxazole-3-carboxamide (0.1 mM, 82% inhibition); Mycobacterium tuberculosis [Velaparthi 2008]
- N-[2-(4-fluorobenzamido)benzoyl]tryptophan; Mycobacterium tuberculosis [Suresh 2020]
- N-[2-(4-methylbenzamido)benzoyl]-D-tryptophan; Mycobacterium tuberculosis [Devi 2015]
- N-[2-(4-methylbenzamido)benzoyl]tryptophan; Mycobacterium tuberculosis [Suresh 2020]
- N-[2-(cyclohexylamino)-1-(3,4-dihydroxyphenyl)-2-oxoethyl]-2-([2-[(5-methyl-1,2-oxazol-3-yl)amino]-2-oxoethyl]sulfanyl)-N-phenylacetamide; Mycobacterium tuberculosis [Devi 2014]
- N-[3-(2-chlorobenzamido)benzoyl]tryptophan; Mycobacterium tuberculosis [Devi 2015]
- N-[3-(2-fluorobenzamido)benzoyl]tryptophan; Mycobacterium tuberculosis [Devi 2015]
- N-[3-(3-chlorobenzamido)benzoyl]tryptophan; Mycobacterium tuberculosis [Devi 2015]
- N-[3-(3-nitrobenzamido)benzoyl]tryptophan; Mycobacterium tuberculosis [Devi 2015]
- N-[3-(4-chlorobenzamido)benzoyl]tryptophan; Mycobacterium tuberculosis [Devi 2015]
- N-[3-(4-fluorobenzamido)benzoyl]tryptophan; Mycobacterium tuberculosis [Devi 2015]
- N-[3-(4-nitrobenzamido)benzoyl]tryptophan; Mycobacterium tuberculosis [Devi 2015]
- N-[3-(4-tert-butylbenzamido)benzoyl]tryptophan; Mycobacterium tuberculosis [Devi 2015]
- N-[3-([[(furan-2-yl)oxy]carbonyl]amino)benzoyl]tryptophan; Mycobacterium tuberculosis [Devi 2015]
- N-[3-[(cyclohexanecarbonyl)amino]benzoyl]tryptophan; Mycobacterium tuberculosis [Devi 2015]
- N-[3-[(cyclopentanecarbonyl)amino]benzoyl]tryptophan; Mycobacterium tuberculosis [Devi 2015]
- N-[3-[(pyrazine-2-carbonyl)amino]benzoyl]tryptophan; Mycobacterium tuberculosis [Devi 2015]
- N-[3-[(thiophene-2-carbonyl)amino]benzoyl]tryptophan; Mycobacterium tuberculosis [Devi 2015]
- N-[3-[2-(4-methoxyphenyl)acetamido]benzoyl]tryptophan; Mycobacterium tuberculosis [Devi 2015]
- N-[3-[2-(trifluoromethyl)benzamido]benzoyl]tryptophan; Mycobacterium tuberculosis [Devi 2015]
- N-[4-[(2-[(2E)-2-[(3-methoxyphenyl)methylidene]hydrazinyl]-2-oxoethyl)(2-phenylethyl)sulfamoyl]phenyl]acetamide; Mycobacterium tuberculosis [Devi 2015]
- N-[7-[(2S)-3-(4-chlorophenoxy)-2-hydroxypropyl]-3-methyl-2,6-dioxo-2,3,6,7-tetrahydro-1H-purin-8-yl]-D-alanine; Mycobacterium tuberculosis [Devi 2015]
- N-allyl-1-benzoyl-3-phenyl-6,7-dihydro-1H-pyrazolo[4,3-c]pyridine-5(4H)-carbothioamide (41.7% inhibition at 0.1 mM); Mycobacterium tuberculosis [Samala 2013]
- N-benzyl-1-(cyclohexanecarbonyl)-3-phenyl-6,7-dihydro-1H-pyrazolo[4,3-c]pyridine-5(4H)-carbothioamide (51.4% inhibition at 0.1 mM); Mycobacterium tuberculosis [Samala 2013]
- N-benzyl-1-(cyclohexanecarbonyl)-3-phenyl-6,7-dihydro-1H-pyrazolo[4,3-c]pyridine-5(4H)-carboxamide (49.1% inhibition at 0.1 mM); Mycobacterium tuberculosis [Samala 2013]
- N-benzyl-2-methylbenzo[d]imidazo[2,1-b]thiazole-3-carboxamide; Mycobacterium tuberculosis [Samala 2016]
- N-benzyl-2-methylimidazo[1,2-a]pyridine-3-carboxamide; Mycobacterium tuberculosis [Samala 2014b]
- N-benzyl-6-methylimidazo[2,1-b]thiazole-5-carboxamide; Mycobacterium tuberculosis [Samala 2016]
- N-cyclohexyl-2-methylbenzo[d]imidazo[2,1-b]thiazole-3-carboxamide; Mycobacterium tuberculosis [Samala 2016]
- N-cyclohexyl-2-methylimidazo[1,2-a]pyridine-3-carboxamide; Mycobacterium tuberculosis [Samala 2014b]
- N-cyclohexyl-6-methylimidazo[2,1-b]thiazole-5-carboxamide; Mycobacterium tuberculosis [Samala 2016]
- N1-[(furan-2-yl)methyl]-N2-([3-[(3-[[(furan-2-yl)methyl]amino]-2,3-dioxopropyl)amino]phenyl]methyl)ethanediamide; Mycobacterium tuberculosis [Devi 2015]
- N1-[(furan-2-yl)methyl]-N2-([3-[(3-[[(furan-3-yl)methyl]amino]-2,3-dioxopropyl)amino]phenyl]methyl)ethanediamide; Mycobacterium tuberculosis [Suresh 2020]
- nafronyl oxalate; Mycobacterium tuberculosis [Yang 2011, Samala 2013, Kumar 2013, Suresh 2020]
- nafronyl oxalate (competitive inhibitor); Mycobacterium tuberculosis [White 2007]
- Ni2+; Escherichia coli [Miyatake 1975]
- Ni2+ (slight); Escherichia coli [Miyatake 1979, Miyatake 1978]
- pantothenate (product inhibition); Mycobacterium tuberculosis [Zheng 2001]
- pantothenic acid; Escherichia coli [Miyatake 1975]
- Pb2+; Escherichia coli [Miyatake 1975]
- Pb2+ (slight); Escherichia coli [Miyatake 1979]
- PCMB; Escherichia coli [Miyatake 1975]
- phenyl(3-phenyl-5-(thiophen-2-ylsulfonyl)-4,5,6,7-tetrahydro-1H-pyrazolo[4,3-c]pyridin-1-yl)methanone (48.7% inhibition at 0.1 mM); Mycobacterium tuberculosis [Samala 2013]
- phenyl(3-phenyl-5-tosyl-4,5,6,7-tetrahydro-1H-pyrazolo[4,3-c]pyridin-1-yl)methanone (9.0% inhibition at 0.1 mM); Mycobacterium tuberculosis [Samala 2013]
- rifampicin; Mycobacterium tuberculosis [Samala 2016]
- Sn2+ (slight); Escherichia coli [Miyatake 1979, Miyatake 1978]
- Sr2+ (slight); Escherichia coli [Miyatake 1979, Miyatake 1978]
- taurine; Escherichia coli [Miyatake 1978, Miyatake 1975]
- taurine (52% inhibition at 1 mM); Escherichia coli [Miyatake 1979]
- tert-butyl 4-[(4-[[(5-tert-butyl-4,5,6,7-tetrahydro-1,2-benzisoxazol-3-yl)carbonyl]amino]-1H-pyrazol-1-yl)methyl]benzoate (0.1 mM, 79% inhibition); Mycobacterium tuberculosis [Velaparthi 2008]
- Zn2+; Escherichia coli [Miyatake 1979, Miyatake 1978, Miyatake 1975]

Ki:
- 0.00009 mM for 5-tert-butyl-N-[1-(naphthalen-1-ylmethyl)-1H-pyrazol-4-yl]-4,5,6,7-tetrahydro-1,2-benzoxazole-3-carboxamide (pH and temperature not specified in the publication); Mycobacterium tuberculosis [Samala 2013]
- 0.000174 mM for 3-(biphenyl-4-yl)-4-cyano-5-(ethylsulfanyl)-1-methyl-1H-pyrrole-2-carboxylic acid (versus pantoate, pH 7.8, 37°C); Mycobacterium tuberculosis [Kumar 2013]
- 0.00022 mM for 5'-O-[[[(2R)-2,4-dihydroxy-3,3-dimethylbutanoyl]oxy](hydroxy)phosphoryl]adenosine (pH and temperature not specified in the publication); Mycobacterium tuberculosis [Suresh 2020]
- 0.000297 mM for 4-cyano-3-(4'-cyanobiphenyl-4-yl)-1-methyl-5-propyl-1H-pyrrole-2-carboxylic acid (versus pantoate, pH 7.8, 37°C); Mycobacterium tuberculosis [Kumar 2013]
- 0.0003 mM for (2RS)-5'-O-(3,3-dimethyl-2-hydroxybutyrylsulfamoyl)adenosine (25°C); Escherichia coli [Tuck 2006]
- 0.0003 mM for 5'-O-[(2-hydroxy-3,3-dimethylbutanoyl)sulfamoyl]adenosine (pH and temperature not specified in the publication); Mycobacterium tuberculosis [Suresh 2020]
- 0.0008 mM for (2RS)-5'-O-(2-hydroxy-4-methoxybutyrylsulfamoyl) adenosine (25°C); Escherichia coli [Tuck 2006]
- 0.0008 mM for (2RS)-5'-O-(3,3-dimethyl-2-hydroxybutyrylsulfamoyl)adenosine (25°C); Escherichia coli [Tuck 2006]
- 0.0011 mM for (2RS)-5'-O-(3,3-dimethyl-2-hydroxybutyrylsulfamoyl)adenosine (25°C); Escherichia coli [Tuck 2006]
- 0.0018 mM for [2-[(1-benzofuran-2-ylsulfonyl)carbamoyl]-5-methyl-1H-inden-1-yl]acetic acid (pH and temperature not specified in the publication); Mycobacterium tuberculosis [Samala 2013]
- 0.004 mM for 5'-O-[(3-methylvalyl)sulfamoyl]adenosine (pH and temperature not specified in the publication); Mycobacterium tuberculosis [Suresh 2020]
- 0.0054 mM for 6-methoxy-2-[[(5-methoxy-1-benzofuran-2-carbonyl)amino]methyl]-1H-indole-1-carboxylic acid (pH and temperature not specified in the publication); Mycobacterium tuberculosis [Suresh 2020]
- 0.009 mM for [2-[(1-benzofuran-2-sulfonyl)carbamoyl]-5-methoxy-1H-inden-1-yl]acetic acid (pH and temperature not specified in the publication); Mycobacterium tuberculosis [Suresh 2020]
- 0.012 mM for nafronyl oxalate (pH and temperature not specified in the publication); Mycobacterium tuberculosis [Suresh 2020]
- 0.014 mM for (2RS)-5'-O-(3,3-dimethyl-2-oxobutyrylsulfamoyl)adenosine (25°C); Escherichia coli [Tuck 2006]
- 0.015 mM for (2RS)-5'-O-(3,3-dimethyl-2-oxobutyrylsulfamoyl)adenosine (25°C); Escherichia coli [Tuck 2006]
- 0.018 mM for 5'-O-(valylsulfamoyl)adenosine (pH and temperature not specified in the publication); Mycobacterium tuberculosis [Suresh 2020]
- 0.0224 mM for methyl 5-amino-3-(benzyloxy)-1H-indole-2-carboxylate (pH and temperature not specified in the publication); Mycobacterium tuberculosis [Samala 2013]
- 0.03 mM for (2RS)-5'-O-(3,3-dimethyl-2-hydroxy-4-methoxybutyrylsulfamoyl)adenosine (25°C); Escherichia coli [Tuck 2006]
- 0.054 mM for (2RS)-5'-O-(3,3-dimethyl-2-hydroxy-4-methoxybutyrylsulfamoyl)adenosine (25°C); Escherichia coli [Tuck 2006]
- 0.065 mM for (2RS)-5'-O-(3,3-dimethyl-2-aminobutyrylsulfamoyl)adenosine (25°C); Escherichia coli [Tuck 2006]
- 0.075 mM for nafronyl oxalate; Mycobacterium tuberculosis [White 2007]
- 0.12 mM for (2RS)-5'-O-(3,3-dimethyl-2-oxobutyrylsulfamoyl)adenosine (25°C); Escherichia coli [Tuck 2006]
- 0.144 mM for (2RS)-5'-O-(3,3-dimethyl-2-hydroxy-4-methoxybutyrylsulfamoyl)adenosine (25°C); Escherichia coli [Tuck 2006]
- 0.16 mM for (2RS)-5'-O-(3,3-dimethyl-2-aminobutyrylsulfamoyl)adenosine (25°C); Escherichia coli [Tuck 2006]
- 0.1741 mM for 3-([1,1'-biphenyl]-4-yl)-4-cyano-1,5-dimethyl-1H-pyrrole-2-carboxylic acid (pH and temperature not specified in the publication); Mycobacterium tuberculosis [Suresh 2020]
- 0.25 mM for (2RS)-5'-O-(3,3-dimethyl-2-aminobutyrylsulfamoyl)adenosine (25°C); Escherichia coli [Tuck 2006]
- 0.251 mM for actinomycin D (pH and temperature not specified in the publication); Mycobacterium tuberculosis [Suresh 2020]
- 0.2971 mM for 4-cyano-3-(4'-cyano[1,1'-biphenyl]-4-yl)-1,5-dimethyl-1H-pyrrole-2-carboxylic acid (pH and temperature not specified in the publication); Mycobacterium tuberculosis [Suresh 2020]
- 1.9 mM for 3,3-dimethyl-2-oxobutyric acid 5-(6-aminopurin-9-yl)-3,4-dihydroxytetrahydrofuran-2-ylmethyl ester (25°C); Escherichia coli [Tuck 2006]
- 18.2 mM for (2RS)-adenosyl-3,3-dimethyl-2-hydroxy-4-methoxybutyrate (25°C); Escherichia coli [Tuck 2006]
- 2.5 mM for (2RS)-adenosyl-2-hydroxy-3,3-dimethylbuyrate (25°C); Escherichia coli [Tuck 2006]
- 27 mM for 5'-O-[[(2R)-2-hydroxy-3,3-dimethylbutanoyl]sulfamoyl]adenosine (pH and temperature not specified in the publication); Mycobacterium tuberculosis [Suresh 2020]
- 3.5 mM for (2RS)-adenosyl-2-hydroxy-4-methoxybutyrate (25°C); Escherichia coli [Tuck 2006]
- 4.5 mM for pantothenate (25°C, pH 7.8, vs. beta-alanine); Mycobacterium tuberculosis [Zheng 2001]
- 5.7 mM for pantothenate (25°C, pH 7.8, vs. D-pantoate); Mycobacterium tuberculosis [Zheng 2001]
- 7.6 mM for pantothenate (25°C, pH 7.8, vs. ATP); Mycobacterium tuberculosis [Zheng 2001]
- 9.5 mM for (2S)-adenosyl-2-L-amino-3,3-dimethylbutanoate (25°C); Escherichia coli [Tuck 2006]

References:
[Miyatake 1979] Miyatake, K.; Nakano, Y.; Kitaoka, S. Pantothenate synthetase from Escherichia coli [D-pantoate:beta-alanine ligase (AMP-forming), EC 6.3.2.1] (1979), Methods Enzymol., 62, 215-219.
[Miyatake 1978] Miyatake, K.; Nakano, Y.; Kitaoka, S. Enzymological properties of pantothenate synthetase from Escherichia coli B (1978), J. Nutr. Sci. Vitaminol., 24, 243-253.
[Miyatake 1975] Miyatake, K.; Nakano, Y.; Kitaoka, S. Some properties of pantothenate synthetase partially purified from Escherichia coli B (1975), Bull. Univ. Osaka Prefect, 27, 57-67.
[Zheng 2001] Zheng, R.; Blanchard, J.S. Steady-state and pre-steady-state kinetic analysis of Mycobacterium tuberculosis pantothenate synthetase (2001), Biochemistry, 40, 12904-12912.
[White 2007] White, E.L.; Southworth, K.; Ross, L.; Cooley, S.; Gill, R.B.; Sosa, M.I.; Manouvakhova, A.; Rasmussen, L.; Goulding, C.; Eisenberg, D.; Fletcher, T.M. A novel inhibitor of Mycobacterium tuberculosis pantothenate synthetase (2007), J. Biomol. Screen., 12, 100-105.
[Tuck 2006] Tuck, K.L.; Saldanha, S.A.; Birch, L.M.; Smith, A.G.; Abell, C. The design and synthesis of inhibitors of pantothenate synthetase (2006), Org. Biomol. Chem., 4, 3598-3610.
[Velaparthi 2008] Velaparthi, S.; Brunsteiner, M.; Uddin, R.; Wan, B.; Franzblau, S.G.; Petukhov, P.A. 5-tert-butyl-N-pyrazol-4-yl-4,5,6,7-tetrahydrobenzo[d]isoxazole-3-carboxamide derivatives as novel potent inhibitors of Mycobacterium tuberculosis pantothenate synthetase: initiating a quest for new antitubercular drugs (2008), J. Med. Chem., 51, 1999-2002.
[Yang 2011] Yang, Y.; Gao, P.; Liu, Y.; Ji, X.; Gan, M.; Guan, Y.; Hao, X.; Li, Z.; Xiao, C. A discovery of novel Mycobacterium tuberculosis pantothenate synthetase inhibitors based on the molecular mechanism of actinomycin D inhibition (2011), Bioorg. Med. Chem. Lett., 21, 3943-3946.
[Samala 2014a] Samala, G.; Devi, P.; Nallangi, R.; Sridevi, J.; Saxena, S.; Yogeeswari, P.; Sriram, D. Development of novel tetrahydrothieno[2,3-c]pyridine-3-carboxamide based Mycobacterium tuberculosis pantothenate synthetase inhibitors: molecular hybridization from known antimycobacterial leads (2014), Bioorg. Med. Chem., 22, 1938-1947.
[Samala 2013] Samala, G.; Devi, P.B.; Nallangi, R.; Yogeeswari, P.; Sriram, D. Development of 3-phenyl-4,5,6,7-tetrahydro-1H-pyrazolo[4,3-c]pyridine derivatives as novel Mycobacterium tuberculosis pantothenate synthetase inhibitors (2013), Eur. J. Med. Chem., 69, 356-364.
[Kumar 2013] Kumar, A.; Casey, A.; Odingo, J.; Kesicki, E.A.; Abrahams, G.; Vieth, M.; Masquelin, T.; Mizrahi, V.; Hipskind, P.A.; Sherman, D.R.; Parish, T. A high-throughput screen against pantothenate synthetase (PanC) identifies 3-biphenyl-4-cyanopyrrole-2-carboxylic acids as a new class of inhibitor with activity against Mycobacterium tuberculosis (2013), PLoS ONE, 8, e72786.
[Samala 2014b] Samala, G.; Nallangi, R.; Devi, P.B.; Saxena, S.; Yadav, R.; Sridevi, J.P.; Yogeeswari, P.; Sriram, D. Identification and development of 2-methylimidazo[1,2-a]pyridine-3-carboxamides as Mycobacterium tuberculosis pantothenate synthetase inhibitors (2014), Bioorg. Med. Chem., 22, 4223-4232 .
[Samala 2016] Samala, G.; Devi, P.B.; Saxena, S.; Meda, N.; Yogeeswari, P.; Sriram, D. Design, synthesis and biological evaluation of imidazo[2,1-b]thiazole and benzo[d]imidazo[2,1-b]thiazole derivatives as Mycobacterium tuberculosis pantothenate synthetase inhibitors (2016), Bioorg. Med. Chem., 24, 1298-1307 .
[Hung 2016] Hung, A.W.; Silvestre, H.L.; Wen, S.; George, G.P.; Boland, J.; Blundell, T.L.; Ciulli, A.; Abell, C. Optimization of inhibitors of Mycobacterium tuberculosis pantothenate synthetase based on group efficiency analysis (2016), ChemMedChem, 11, 38-42 .
[Devi 2014] Devi, P.B.; Samala, G.; Sridevi, J.P.; Saxena, S.; Alvala, M.; Salina, E.G.; Sriram, D.; Yogeeswari, P. Structure-guided design of thiazolidine derivatives as Mycobacterium tuberculosis pantothenate synthetase inhibitors (2014), ChemMedChem, 9, 2538-2547 .
[Devi 2015] Devi, P.B.; Jogula, S.; Reddy, A.P.; Saxena, S.; Sridevi, J.P.; Sriram, D.; Yogeeswari, P. Design of novel Mycobacterium tuberculosis pantothenate synthetase inhibitors virtual screening, synthesis and in vitro biological activities (2015), Mol. Inform., 34, 147-159 .
[Suresh 2020] Suresh, A.; Srinivasarao, S.; Khetmalis, Y.M.; Nizalapur, S.; Sankaranarayanan, M.; Gowri Chandra Sekhar, K.V. Inhibitors of pantothenate synthetase of Mycobacterium tuberculosis - a medicinal chemist perspective (2020), RSC Adv., 10, 37098-37115.